MNXR129822: chloride peroxidase

Reaction: 2 Monochlorodimedone (MNXM164919) + H2O2 (MNXM732620) + 2 bromide (MNXM740736) = 2 Monobromo-monochlorodimedon (MNXM168364) + 2 H2O (WATER)
Not balanced or not checked.
EC numbers: 1.11.1.10 (chloride peroxidase); 1.11.1.18 (bromide peroxidase)

The same reaction in each source database:
- SABIO-RK 10549: 2 Br- + H2O2 + 2 Monochlorodimedone = 2 H2O + 2 Monobromo-monochlorodimedon
